Organism: Pseudomonas aeruginosa PAO1
Location: Extracellular
General function: cellular lipid metabolic process, protein secretion by the type II secretion system, protein transport by the Sec complex
Specific function: lipase activity

Protein: lipase LipC (lipC, PA4813)